The Putative Transglycosylase-associated Holin (T-A Hol) Family (TC 1.E.43)
============================================================

Transporter Classification Database family. Class 1: Channels/Pores; subclass 1.E: Holins. Superfamily: Hol Holin IV Superfamily.

Thousands of diverse phage and bacterial proteins of 80-140aas with 3-4 TMSs prove to be homologous. They are holin-like and are designated 'Transglycosylase-associated', 'Putative holin' 'Phage-like transmembrane protein', 'YeaQ protein', etc. in the NCBI protein database. Their functions appear to be unknown. They derive from a wide range of bacterial and archaeal phyla including both Gram-negative and Gram-positive bacteria. These proteins are related to the RDD family in CDD (> 15 SD with the GSAT program with 20,000 random shuffles). The RDD (pfam06271) family includes members with these highly conserved residues Arg, Asp and Asp, hence the name. This region contains the first two predicted TMSs of a total of 3 or 4 TMSs. The R is at the N-terminus of the first TMS and the first D is in the middle of this helix. This region of the protein may be involved in the transport of an unknown set of ligands (A Bateman, pers. observation; see CDD). Some members are fused to other domains of recognized function.